SynGO synapse annotation of Kif2c
GO-CAM causal activity model. Organism: Mus musculus.
Rationale: Figure 1d: KIF2C was expressed in all synaptic biochemical fractions prepared from mouse hippocampus, including synaptosomes, presynaptic fractions and PSD. Strongest enrichment was observed in the latter. Figure 1e: confocal immunofluorescence imaging of hippocampal neurons double-labeled for KIF2C and either PSD95 (DLG4) or Bassoon (BSN) showed partial co-localization with both marker proteins, suggesting KIF2C is localized to both pre- and post-synapse.. Experimental description: Results, Figure 1 legend: "Subcellular distribution of KIF2C in mouse hippocampus." Antibody to KIF2C (12139-1-AP, RRID:AB_2877829) was purchased from Proteintech (Rosemont, IL).
Gene products: Kif2c

Annotated activities:
1. activity of Kif2c [PMID 35138249]
   occurs in: postsynapse (part of glutamatergic synapse (part of hippocampal formation)) [PMID 35138249]